Drug: Fenspiride hydrochloride (USAN)
KEGG drug D04163

[Properties]
* Formula: C15H20N2O2. HCl
* Exact mass: 296.1292
* Mol weight: 296.79

[Efficacy]
* Anti-inflammatory, Bronchodilator

[Classification]
* Anatomical Therapeutic Chemical (ATC) classification > R RESPIRATORY SYSTEM > R03 DRUGS FOR OBSTRUCTIVE AIRWAY DISEASES > R03B OTHER DRUGS FOR OBSTRUCTIVE AIRWAY DISEASES, INHALANTS > R03BX Other drugs for obstructive airway diseases, inhalants > R03BX01 Fenspiride
* Anatomical Therapeutic Chemical (ATC) classification > R RESPIRATORY SYSTEM > R03 DRUGS FOR OBSTRUCTIVE AIRWAY DISEASES > R03D OTHER SYSTEMIC DRUGS FOR OBSTRUCTIVE AIRWAY DISEASES > R03DX Other systemic drugs for obstructive airway diseases > R03DX03 Fenspiride

[Comment]
* ATC code: R03BX01 R03DX03
* Chemical structure group: DG01059

[Cross-references]
* CAS: 5053-08-7
* PubChem: 47206109
* LigandBox: D04163
* NIKKAJI: J327.466G
